A lipid-related gene of Rattus norvegicus (LIPID MAPS Proteome Database).

EC Number: 2.7.1.107
Summary: may mediate myelin formation and metabolism; expressed specifically in oligodendrocytes [RGD, Feb 2006]
Catalytic Activity: ATP + 1,2-diacyl-sn-glycerol = ADP + 1,2- diacyl-sn-glycerol 3-phosphate.
Enzyme Regulation: Stimulated by calcium and phosphatidylserine. Phosphorylated by protein kinase C (By similarity)
Function: Upon cell stimulation converts the second messenger diacylglycerol into phosphatidate, initiating the resynthesis of phosphatidylinositols and attenuating protein kinase C activity.
Similarity: Belongs to the eukaryotic diacylglycerol kinase family
Similarity: Contains 1 DAGKc domain. {ECO:0000255 PROSITE- ProRule:PRU00783}.
Similarity: Contains 2 EF-hand domains. {ECO:0000255 PROSITE- ProRule:PRU00448}.
Similarity: Contains 2 phorbol-ester/DAG-type zinc fingers
Subunit: Monomer
Tissue Specificity: Lymphocytes and oligodendroglial cells.
KEGG pathways: Glycerolipid metabolism; Glycerophospholipid metabolism; Metabolic pathways; Phosphatidylinositol signaling system
GO function: ATP binding (IEA); calcium ion binding (IEA); diacylglycerol kinase activity (IEA); NAD+ kinase activity (IEA)
GO process: intracellular signal transduction (IEA); protein kinase C-activating G-protein coupled receptor signaling pathway (IEA)
Domains: ATP-NAD kinase-like domain; Diacylglycerol kinase type I, N-terminal; Diacylglycerol kinase, accessory domain; Diacylglycerol kinase, catalytic domain; EF-Hand 1, calcium-binding site; EF-hand domain; EF-hand domain pair; Protein kinase C-like, phorbol ester/diacylglycerol-binding domain

This is Dgka, diacylglycerol kinase, alpha (Rattus norvegicus).